MNXR123551: cis-delta7-3-oxo-C26:1-[acyl-carrier protein] reductase

Reaction: O-[S-(3R-hydroxy-7Z-hexacosenoylpantetheine)-4'-phosphoryl]-L-serine residue (MNXM11094) + NADP(+) (MNXM5) = O-[S-3-oxo-(7Z-hexacosenoylpantetheine)-4'-phosphoryl]-L-serine residue (MNXM11095) + H(+) (MNXM1) + NADPH (MNXM738702)
Mass and charge balanced.
Compounds:
- O-[S-(3R-hydroxy-7Z-hexacosenoylpantetheine)-4'-phosphoryl]-L-serine residue (MNXM11094; chebi:87858), C40H73N3O10PS*2, charge -1, SMILES [*]N[C@@H](COP(=O)([O-])OCC(C)(C)[C@@H](O)C(=O)NCCC(=O)NCCSC(=O)C[C@H](O)CCC/C=C\CCCCCCCCCCCCCCCCCC)C([*])=O
- NADP(+) (MNXM5; chebi:58349), C21H25N7O17P3, charge -3, SMILES NC(=O)C1=CC=C[N+]([C@@H]2O[C@H](COP(=O)([O-])OP(=O)([O-])OC[C@H]3O[C@@H](N4C=NC5=C4N=CN=C5N)[C@H](OP(=O)([O-])[O-])[C@@H]3O)[C@@H](O)[C@H]2O)=C1
- O-[S-3-oxo-(7Z-hexacosenoylpantetheine)-4'-phosphoryl]-L-serine residue (MNXM11095; chebi:87857), C40H71N3O10PS*2, charge -1, SMILES [*]N[C@@H](COP(=O)([O-])OCC(C)(C)[C@@H](O)C(=O)NCCC(=O)NCCSC(=O)CC(=O)CCC/C=C\CCCCCCCCCCCCCCCCCC)C([*])=O
- H(+) (MNXM1; mnx:PROTON), H, charge 1, SMILES [H+]
- NADPH (MNXM738702; chebi:57783), C21H26N7O17P3, charge -4, SMILES NC(=O)C1=CN([C@@H]2O[C@H](COP(=O)([O-])OP(=O)([O-])OC[C@H]3O[C@@H](N4C=NC5=C4N=CN=C5N)[C@H](OP(=O)([O-])[O-])[C@@H]3O)[C@@H](O)[C@H]2O)C=CC1
EC numbers: 1.1.1.100 (3-oxoacyl-[acyl-carrier-protein] reductase); 1.1.1.M9

The same reaction in each source database:
- MetaCyc RXN1G-364 (cis-delta7-3-oxo-C26:1-[acyl-carrier protein] reductase): a (3R,7Z)-3-hydroxyhexacos-7-enoyl-[acp] + NADP+ <= a (7Z)-3-oxohexacos-7-enoyl-[acp] + NADPH + H+
- ModelSEED rxn26635 (cis-delta7-3-oxo-C26:1-[acyl-carrier protein] reductase; RXN1G-364.c): NADPH + H+ + a cis-delta7-3-oxo-C26:1-[acp] = NADP + a cis-delta7-3-hydroxyC26:1-[acp]
- ModelSEED rxn38615 (cis-delta7-3-oxo-C26:1-[acyl-carrier protein] reductase; RXN1G-364.d): NADPH + H+ + a cis-delta7-3-oxo-C26:1-[acp] = NADP + a cis-delta7-3-hydroxyC26:1-[acp]
- ModelSEED rxn38616 (cis-delta7-3-oxo-C26:1-[acyl-carrier protein] reductase; RXN1G-364.m): NADPH + H+ + a cis-delta7-3-oxo-C26:1-[acp] = NADP + a cis-delta7-3-hydroxyC26:1-[acp]
- ModelSEED rxn38617 (cis-delta7-3-oxo-C26:1-[acyl-carrier protein] reductase; RXN1G-364.n): NADPH + H+ + a cis-delta7-3-oxo-C26:1-[acp] = NADP + a cis-delta7-3-hydroxyC26:1-[acp]
